Organism: Homo sapiens
Source: CellTypist, cell subtype

Members (11):
- EBI3, FCRL2, FCRL3, FCRL4, FGR, HCK, ITGAX, MIR155HG, SOX5, TBX21, WARS1

Category: Age-associated B cells